Organism: Homo sapiens

Receptors in cell-cell communication lists:
1. CXCR3 (C-X-C chemokine receptor type 3): listed by Kirouac 2010

Ligand: CXCL9 (MIG)